MNXR159994: O-antigen group O:4 polymerase yielding a short O antigen length (15 repeat units)

Reaction: Periplasmic O antigen group O:XX polysaccharide with a short chain length (15 repeat units) + 4 undecaprenyl diphosphate = 5 Periplasmic O antigen group O:XX repeat unit on undecaprenyl diphosphate carrier
Not balanced or not checked.
Compounds:
- Periplasmic O antigen group O:XX polysaccharide with a short chain length (15 repeat units) (MNXM1092356; biggM:OA4_ST)
- undecaprenyl diphosphate (MNXM1364680; chebi:53042), C55H92O7P2, charge 0, SMILES CC(C)=CCCC(C)=CCCC(C)=CCCC(C)=CCCC(C)=CCCC(C)=CCCC(C)=CCCC(C)=CCCC(C)=CCCC(C)=CCCC(C)=CCOP(=O)(O)OP(=O)(O)O
- Periplasmic O antigen group O:XX repeat unit on undecaprenyl diphosphate carrier (MNXM1094351; biggM:udcdpgal_a1_3_rmn_a1_4_man_a1_3_abe)

The same reaction in each source database:
- BiGG OA4PST (O-antigen group O:4 polymerase yielding a short O antigen length (15 repeat units)): 4 Undecaprenyl diphosphate + Periplasmic O antigen group O:XX polysaccharide with a short chain length (15 repeat units) = 5 Periplasmic O antigen group O:XX repeat unit on undecaprenyl diphosphate carrier
